MNXR155868: C121aPHA demand

Reaction: C121 Medium chain length Polylydroxyalkanoate [side 1] = C121 Medium chain length Polylydroxyalkanoate [side 2]
Mass and charge balanced. Transport between compartments.
Compounds:
- C121 Medium chain length Polylydroxyalkanoate (MNXM1092038; biggM:C121aPHA)

The same reaction in each source database:
- BiGG DM_C121aPHA_c (C121aPHA demand): C121 Medium chain length Polylydroxyalkanoate [model boundary] = C121 Medium chain length Polylydroxyalkanoate [cytosol]
